Pathway: chorismate biosynthesis
Organism: Actinidia chinensis var. chinensis (Chinese soft-hair kiwi)

Class: Metabolic intermediate biosynthesis

Sub-pathway: chorismate from D-erythrose 4-phosphate and phosphoenolpyruvate
Step 2 of 7: 3-dehydroquinate synthase, chloroplastic, gene DHQS, UniProt U3KRF2, EC 4.2.3.4
  7-phospho-2-dehydro-3-deoxy-D-arabino-heptonate = 3-dehydroquinate + phosphate [RHEA:21968] PMID:23916589
  Cofactors: a divalent metal cation, NAD(+)
  Location: Plastid, chloroplast
  Function: Catalyzes the second step in the shikimate pathway.
